Variant: PIGC deficiency
KEGG variant 5279v1, Homo sapiens
Type: Loss of function
Gene: PIGC  phosphatidylinositol N-acetylglucosaminyltransferase subunit C

## Variations
  mutations; OmimVar: 601730

## Networks
  GPI-anchor biosynthesis (nt06018)

## Diseases
  Inherited glycosylphosphatidylinositol deficiencies (H01489)

## References
  Edvardson S et al. Mutations in the phosphatidylinositol glycan C (PIGC) gene are associated with epilepsy and intellectual disability. J Med Genet 54:196-201 (2017) doi:10.1136/jmedgenet-2016-104202
